Receptor: EBI3
Organism: Homo sapiens
Protein name: Interleukin-27 subunit beta

Ligands in cell-cell communication lists:
IL12A (Interleukin-12 subunit alpha): listed by Qiao 2014